Organism: Shewanella sediminis HAW-EB3
Source: RegPrecise 3
Regulator type: RNA regulatory element
Size: 8 genes in 1 operons
Method: comparative genomics reconstruction; positions are relative to the first gene's start codon

Regulated operons:
Operon moaA-moaB-moaC-moaD-moaE-modA-modB-modC
  Element: AGCCCTGACGGTTCT... at -123 (score 93.6)
  moaA (Ssed_4402): Molybdenum cofactor biosynthesis protein MoaA
  moaB (Ssed_4401): Molybdenum cofactor biosynthesis protein MoaB
  moaC (Ssed_4400): Molybdenum cofactor biosynthesis protein MoaC
  moaD (Ssed_4399): Molybdenum cofactor biosynthesis protein MoaD
  moaE (Ssed_4398): Molybdenum cofactor biosynthesis protein MoaE
  modA (Ssed_4397): Molybdenum ABC transporter, periplasmic molybdenum-binding protein ModA (TC 3.A.1.8.1)
  modB (Ssed_4396): Molybdenum ABC transporter, permease protein (TC 3.A.1.8.1)
  modC (Ssed_4395): Molybdenum ABC transporter, ATP-binding protein (TC 3.A.1.8.1)

Regulon: MOCO_RNA_motif regulon
Biological process: Molybdopterin biosynthesis; Molybdenum homeostasis
Effector: Molybdenum
Regulator family: RF01055
Regulog: MOCO_RNA_motif - Shewanellaceae
